TMEM125 (Homo sapiens): relations recorded in Comparative Toxicogenomics Database
Gene-to-gene relations here were derived automatically, often by joining two papers through a shared chemical. They need not mean that one gene acts on the other.

TMEM125 has its expression controlled by NOG [PMID 27188386]; TGFB1 [PMID 30165855].
TMEM125 is affected by 17beta-estradiol [PMID 30165855, 31614463]; 2-palmitoylglycerol [PMID 37199045]; CGP 52608 [PMID 28238834]; Lactic Acid [PMID 30851411]; Resveratrol [PMID 23557933]; all-trans-retinoic acid [PMID 21934132]; benzo[a]pyrene [PMID 27901495]; bis(2-chloroethyl) sulfide [PMID 25102026]; dorsomorphin [PMID 27188386]; entinostat [PMID 26272509, 27188386]; folic acid [PMID 21867686]; hydrogen peroxide [PMID 20044591]; hydroquinone [PMID 31256213]; menadione [PMID 20044591]; panobinostat [PMID 26272509, 27188386]; paracetamol [PMID 22230336, 33387578]; silicon dioxide [PMID 25895662]; sodium arsenite [PMID 28595984, 34032870]; sodium dodecyl sulfate [PMID 31734321]; tebuconazole [PMID 30458266]; trichostatin A [PMID 24935251]; valproic acid [PMID 23179753, 24383497, 26272509, 27188386]; zoledronic acid [PMID 24714768].
TMEM125 is in a complex with RORA.